Kynurenine pathway of tryptophan degradation
Kynurenic acid and cancer: facts and controversies. Katarzyna Walczak, et al. Cell Mol Life Sci. 2020;77(8):1531-1550. PMC7162828, F1

The kynurenine pathway of tryptophan degradation. The selected enzymes of the kynurenine pathway are shown in a simplified scheme. AFMID kynurenine formamidase (arylformamidase), HAAO 3-hydroxyanthranilate 3,4-dioxygenase, IDO indoleamine-2,3-dioxygenase, KATs kynurenine aminotransferases [includes four isoenzymes: KAT I (KYAT1), KAT II (AADAT), KAT III (KYAT3), KAT IV (GOT2)], KMO kynurenine-3-monooxygenase, KYNU kynureninase, QPRT quinolinate phosphoribosyl transferase, TDO tryptophan 2,3-dioxygenase, NAD nicotinamide adenine dinucleotide

Possible Homo sapiens genes, matched automatically to the figure's text: AFMID, KYNU, QPRT
